Reaction: L-Histidinol phosphate + 2-Oxoglutarate <-> L-Glutamate + 3-(Imidazol-4-yl)-2-oxopropyl phosphate (SABIO-RK)

Thermotoga maritima: histidinol-phosphate transaminase (EC 2.6.1.9), hisC (Q9X0D0). Source: Structural studies of the catalytic reaction pathway of a hyperthermophilic histidinol-phosphate aminotransferase (PMID 15007066).
  - 2-Oxoglutarate + L-Histidinol phosphate => L-Glutamate + 3-(Imidazol-4-yl)-2-oxopropyl phosphate; recombinant; pH 8, 20 °C; kcat 0.04667 s^-1, Km(L-Histidinol phosphate) 0.0008 M, concentration(L-Histidinol phosphate) 0 to 0.01 M, concentration(unknown compound) 6.7e-06 M
Zymomonas mobilis: histidinol-phosphate transaminase (EC 2.6.1.9).
  - L-Histidinol phosphate + 2-Oxoglutarate => 3-(Imidazol-4-yl)-2-oxopropyl phosphate + L-Glutamate; rate law Ping Pong Bi Bi; recombinant; pH 7, 37 °C; Km(L-Histidinol phosphate) 0.00017 M, Km(2-Oxoglutarate) 8e-05 M, Vmax/Km(L-Histidinol phosphate) 2.502 l g^-1 s^-1, concentration(2-Oxoglutarate) 2.5e-05 to 0.001 M, Vmax/Km(2-Oxoglutarate) 5.317 l g^-1 s^-1, concentration(L-Histidinol phosphate) 8e-06 to 0.0015 M